MNXR172409: methylated-thiol--coenzyme M methyltransferase

Reaction: Cbl + H(+) + dimethyl sulfide = methanethiol + Methylcobalamin
Mass and charge balanced.
Compounds:
- Cbl (MNXM1104756; seedM:cpd00635), C62H87CoN13O14P, charge -2, SMILES CC1=C(C)C=C2C(=C1)N1C=[N+]2[C@H]2O[C@H](CO)[C@@H](OP(=O)([O-])O[C@H](C)CNC(=O)CC[C@@]3(C)C4=C(C)C5=[N+]6C(=CC7=C(CCC(N)=O)[C@](C)(CC(N)=O)C8=C(C)C9=[N+]%10[C@@](C)([C@@H]([C@@H]3CC(N)=O)N4[Co-4]16%10N78)[C@@](C)(CC(N)=O)[C@@H]9CCC(N)=O)C(C)(C)[C@@H]5CCC(N)=O)[C@H]2O
- H(+) (MNXM1; mnx:PROTON), H, charge 1, SMILES [H+]
- dimethyl sulfide (MNXM444; chebi:17437), C2H6S, charge 0, SMILES CSC
- methanethiol (MNXM652; chebi:16007), CH4S, charge 0, SMILES [H]SC([H])([H])[H]
- Methylcobalamin (MNXM727391; seedM:cpd12878), C63H90CoN13O14P, charge -1, SMILES CC1=C(C)C=C2C(=C1)N1C=[N+]2[C@H]2O[C@H](CO)[C@@H](OP(=O)([O-])O[C@H](C)CNC(=O)CC[C@@]3(C)C4=C(C)C5=[N+]6C(=CC7=C(CCC(N)=O)[C@](C)(CC(N)=O)C8=C(C)C9=[N+]%10[C@@](C)([C@@H]([C@@H]3CC(N)=O)N4[Co-3]16%10(C)N78)[C@@](C)(CC(N)=O)[C@@H]9CCC(N)=O)C(C)(C)[C@@H]5CCC(N)=O)[C@H]2O
EC numbers: 2.1.1.251 (methylated-thiol--coenzyme M methyltransferase)

The same reaction in each source database:
- SABIO-RK 14563: Dimethyl sulfide + Cob(I)alamin = Methanethiol + Methylcobalamin
